POU3F2
Type: protein
Organism: Homo sapiens
Identifier: P20265
Protein name: POU domain, class 3, transcription factor 2

Targets:
POU3F2 up-regulates the activity of POU3F2 by binding. PMID 11029584
POU3F2 increases the expression of GNRH1 by transcriptional regulation (indirect). PMID 11875100
POU3F2 increases the expression of MITF by transcriptional regulation. PMID 18628967